EC 7.2.1.1: NADH:ubiquinone reductase (Na+-transporting) (BRENDA) (part 5 of 7)

Localisation:
- membrane; Vibrio alginolyticus, Vibrio harveyi, Klebsiella pneumoniae, Vibrio cholerae serotype O1, Haemophilus influenzae [Pfenninger-Li 1996, Tokuda 1984, Bogachev 2006, Vgenopoulou 2006, Barquera 2006, Casutt 2010a, Beattie 1994, Hayashi 1996, Nakayama 1998, Hayashi 2001, Lin 2007, Bogachev 2009c, Fadeeva 2011, Casutt 2010b, Juarez 2011, Nedielkov 2013, Shea 2013, Bertsova 2013]
- membrane (associated to); Vibrio cholerae serotype O1 [Barquera 2002]
- membrane (bound to); Vibrio cholerae serotype O1 [Tao 2008b]
- membrane (membrane-embedded); Vibrio cholerae serotype O1 [Casutt 2011]
- mitochondrion; Drosophila melanogaster, Mus musculus, Escherichia coli, Homo sapiens, Bos taurus, Arabidopsis thaliana, Caenorhabditis elegans, Klebsiella pneumoniae, Oryza sativa [Brandt 2006]
- plasma membrane; Paracoccus denitrificans, Chlamydomonas reinhardtii, Thermus thermophilus, Neurospora crassa, Yarrowia lipolytica, Rhodomonas salina [Brandt 2006]

Variants:
- a soluble variant of NqrF lacking its hydrophobic, N-terminal helix (NqrF') is produced in Vibrio cholerae wild type and nqr deletion strain. Under identical conditions of growth and induction, the yield of NqrF' increased by 30% in the presence of the Na+-NQR. FAD-containing NqrF' species with or without the FeS cluster are observed, indicating that assembly of the FeS center, but not insertion of the flavin cofactor, is limited during overproduction in Vibrio cholerae. NqrF' lacking the [2Fe2S] cluster is less stable, partially unfolded, and therefore prone to proteolytic degradation in Vibrio cholerae; Vibrio cholerae serotype O1 [Tao 2008b]
- construction of a Vibrio cholerae deletion strain lacking the genomic nqr operon, DELTAnqr; Vibrio cholerae serotype O1 [Shea 2013]
- construction of a truncated NqrF subunit, i.e. NqrF', the soluble variant of NqrF containing its Fe-S domain and FAD binding domain; Vibrio harveyi [Fadeeva 2011]
- preparation of membranes containing subcomplexes of Na+-NQR, NqrBCDEF, NqrACDEF, NqrABDEF, NqrABCEF, and NqrABCF, by expressing mutant forms of the Na+-NQR in Vibrio cholerae enzyme-deficient mutant strain DELTAnqr; Vibrio cholerae serotype O1 [Casutt 2010b]
- residue D397 in subunit NqrB forms part of one of the at least two sodium-binding sites. Both size and charge at this position are critical for the function of the enzyme. The residue is involved in cation selectivity, has a critical role in the communication between sodium-binding sites, by promoting cooperativity, and controls the electron transfer step involved in sodium uptake; Vibrio cholerae serotype O1 [Shea 2013]
- C111A (subunit NqrF, 2Fe-2S center mutant with severely reduced activity using ubiquinone-1 and NADH as substrates. NADH:ferricyanide oxidoreduction activity remains unchanged compared to the wild type enzyme); Vibrio cholerae serotype O1 [Barquera 2004]
- C111A (subunit NqrF, 3% of the NADH:ubiquinone-1 oxidoreductase activity compared to wild-type enzyme); Vibrio cholerae serotype O1 [Barquera 2004]
- C112I (NqrD-C112I. The substitutions of the conserved cysteine residue in NqrD blocks the Na+-dependent and HQNO-sensitive quinone reductase activity of the enzyme, being without effect on the interaction of the enzyme with reduced nicotinamide hypoxanthine dinucleotide and menadione. The substitution of the conserved cysteine residues results in inability of covalently bound flavins to stabilize flavosemiquinone states, i.e. leads to incorrect folding of the NQR complex); Vibrio cholerae serotype O1 [Fadeeva 2008a]
- C120G (NqrE-C120G. The substitution of the conserved cysteine residue in NqrE subunit of the enzyme blocks the Na+-dependent and HQNO-sensitive quinone reductase activity of the enzyme, being without effect on the interaction of the enzyme with reduced nicotinamide hypoxanthine dinucleotide and menadione. The substitution of the conserved cysteine residues results in inability of covalently bound flavins to stabilize flavosemiquinone states, i.e. leads to incorrect folding of the NQR complex); Vibrio cholerae serotype O1 [Fadeeva 2008a]
- C26G (NqrE-C26G. The substitution of the conserved cysteine residue in NqrE subunits of the enzyme blocks the Na+-dependent and HQNO-sensitive quinone reductase activity of the enzyme, being without effect on the interaction of the enzyme with reduced nicotinamide hypoxanthine dinucleotide and menadione. The substitution of the conserved cysteine residues results in inability of covalently bound flavins to stabilize flavosemiquinone states, i.e. leads to incorrect folding of the NQR complex); Vibrio cholerae serotype O1 [Fadeeva 2008a]
- C29A (NqrD-C29A. The substitutions of the conserved cysteine residue in NqrD subunit of the enzyme blocks the Na+-dependent and HQNO-sensitive quinone reductase activity of the enzyme, being without effect on the interaction of the enzyme with reduced nicotinamide hypoxanthine dinucleotide and menadione. The substitution of the conserved cysteine residues results in inability of covalently bound flavins to stabilize flavosemiquinone states, i.e. leads to incorrect folding of the NQR complex); Vibrio cholerae serotype O1 [Fadeeva 2008a]
- C377A (replacement of the conserved Cys377 residue with alanine in the NqrF subunit results in resistance of the enzyme to Ag+ and to other heavy metal ions. The rate of electron input into the mutant Na+-NQR decreases by about 14fold in comparison to the wild-type enzyme, whereas all other properties of NqrFC377A Na+-NQR including its stability remain unaffected. Cys377 replacement in NqrF subunit does not lead to destabilization of Na+NQR); Vibrio harveyi [Fadeeva 2011]
- C70A (subunit NqrF, 2Fe-2S center mutant with severely reduced activity using ubiquinone-1 and NADH as substrates, the amount of FAD in the C70A mutant is essentially the same as in the wild type. NADH:ferricyanide oxidoreduction activity remains unchanged compared to the wild type enzyme); Vibrio cholerae serotype O1 [Barquera 2004]
- C70A (subunit NqrF, 3% of the NADH:ubiquinone-1 oxidoreductase activity compared to wild-type enzyme); Vibrio cholerae serotype O1 [Barquera 2004]
- C76A (in the NqrF-C76A mutant, turnover with ferricyanide is almost the same as in the wild type enzyme); Vibrio cholerae serotype O1 [Juarez 2009b]
- C76A (in this mutant one of the cysteine ligands of the 2Fe-2S center is changed to alanine, resulting in the complete loss of this cofactor. In all three flavin mutants (NqrB-T236Y, NqrCT225Y, and the double mutant) as well as the 2Fe-2S center mutant (NqrF-C76A), the reduction by NADH of the neutral flavosemiquinone is dramatically slowed, or abolished, compared with the wild type enzyme); Vibrio cholerae serotype O1 [Juarez 2009b]
- C76A (mutant lacks the 2Fe-2S center in NqrF (NqrF-C76A). The reaction of the mutant enzyme with NADH consists of a single phase, whether or not Na+ is present. Turnover with ferricyanide is almost the same as in the wild type enzyme. Two electron reduction of a flavin is the only significant phase remaining from the wild type reaction, allows the redox carrier upstream of the 2Fe-2S center to be assigned to the first kinetic phase of the wild type reaction and hence to the FAD in NqrF. Reduction by NADH of the neutral flavosemiquinone is strongly slowed or abolished, compared with the wild type enzyme); Vibrio cholerae serotype O1 [Juarez 2009b]
- C76A (mutant of subunit NqrF which lacks the 2Fe-2S-center cofactor and shows a 90% decrease in menadione reductase activity); Vibrio cholerae serotype O1 [Juarez 2010]
- C76A (subunit NqrF, 2Fe-2S center mutant with severely reduced activity using ubiquinone-1 and NADH as substrates. NADH:ferricyanide oxidoreduction activity remains unchanged compared to the wild type enzyme); Vibrio cholerae serotype O1 [Barquera 2004]
- C76A (subunit NqrF, 3% of the NADH:ubiquinone-1 oxidoreductase activity compared to wild-type enzyme); Vibrio cholerae serotype O1 [Barquera 2004]
- C79A (subunit NqrF, 2Fe-2S center mutant with severely reduced activity using ubiquinone-1 and NADH as substrates. NADH:ferricyanide oxidoreduction activity remains unchanged compared to the wild type enzyme); Vibrio cholerae serotype O1 [Barquera 2004]
- C79A (subunit NqrF, 3% of the NADH:ubiquinone-1 oxidoreductase activity compared to wild-type enzyme); Vibrio cholerae serotype O1 [Barquera 2004]
- D133A (The mutants NqrB-E28A, NqrB-E144L, NqrD-D133A, and NqrD-D88L, in which sodium stimulation of sodium-dependent quinone reductase activity activity is lowered significantly but not eliminated, produces diminished levels of sodium pumping activity); Vibrio cholerae serotype O1 [Juarez 2009a]
- D346A (NqrB-D397A. Sodium-dependent quinone reductase activity of the mutant enzyme is very similar to that of wild-type Na+-NQR in the absence of sodium. The mutant enzyme in which the sodium-dependent quinone reductase activity activity is insensitive to sodium is unable to form a sodium gradient.); Vibrio cholerae serotype O1 [Juarez 2009a]
- D346A (the effect of sodium on sodium-dependent quinone reductase activity is almost eliminated. Little or no change in the KmappNa+ for sodium); Vibrio cholerae serotype O1 [Juarez 2009a]
- D346A (the redox reaction in this mutant is significantly inhibited and the Na+ sensitivity of CoQ reduction is completely abolished, while the apparent affinity for Na+ is essentially unchanged. In D346A, electron transfer between FMN from subunit NqrB and riboflavin is inhibited); Vibrio cholerae serotype O1 [Juarez 2010]
- D397A (site-directed mutagenesis of subunit NqrB residue, part of the sodium binding site, the kinetics of the NqrB-D397A mutant show an unsaturable behavior for sodium in contrast to the Michaelis-Menten kinetics of the wild-type enzyme. The mutant is not stimulated by lithium); Vibrio cholerae serotype O1 [Shea 2013]
- D397A (sodium-dependent quinone reductase activity of mutant enzyme is very similar to that of wild-type Na+-NQR in the absence of sodium. The mutant enzyme in which the sodium-dependent quinone reductase activity is insensitive to sodium is unable to form a sodium gradient); Vibrio cholerae serotype O1 [Juarez 2009a]
- D397A (subunit NqrB, mutant is completely insensitive to sodium and also not stimulated by lithium); Vibrio cholerae serotype O1 [Shea 2013]
- D397A (the effect of sodium on sodium-dependent quinone reductase activity is almost eliminated); Vibrio cholerae serotype O1 [Juarez 2009a]
- D397A (the reduction of subunit NqrB mutant D397A by NADH is very similar to the reduction of wild type enzyme but does not show sensitivity to Na+, and the rate of the stable neutral riboflavin radical to riboflavin-H2 is decreased 3fold. In NqrB-D397A, the reaction takes place in two steps: rapid oxidation of riboflavin and the two FMNs, followed by oxidation of FAD, at a 16fold lower rate); Vibrio cholerae serotype O1 [Juarez 2010]
- D397C (site-directed mutagenesis of subunit NqrB residue, part of the sodium binding site); Vibrio cholerae serotype O1 [Shea 2013]
- D397C (site-directed mutagenesis of subunit NqrB residue, part of the sodium binding site, the mutation that eliminates half of the negative charge, is stimulated only 2.6fold by sodium); Vibrio cholerae serotype O1 [Shea 2013]
- D397C (subunit NqrB, mutant is stimulated by Li+. Mutation results in negative cooperativity); Vibrio cholerae serotype O1 [Shea 2013]
- D397E (site-directed mutagenesis of subunit NqrB residue, part of the sodium binding site); Vibrio cholerae serotype O1 [Shea 2013]
- D397E (subunit NqrB, mutant is stimulated by Li+. Km value is not affected. Mutant contains approximately the same conformational flexibility as the wild type enzyme and is able to undergo a series of conformational changes induced by the redox reaction and by the addition of different cations); Vibrio cholerae serotype O1 [Shea 2013]
- D397E subunit NqrB. In the mutant, the spectral features characteristic of COOH groups are shifted, and the hydrogen binding of the ion binding cluster is weakened; Vibrio cholerae serotype O1 [Neehaul 2013]
- D397K (site-directed mutagenesis of subunit NqrB residue, part of the sodium binding site, the introduction of a positive charge abates completely the stimulatory effect of sodium, the mutant is not stimulated by lithium); Vibrio cholerae serotype O1 [Shea 2013]
- D397K (subunit NqrB, mutant is completely insensitive to sodium and also not stimulated by lithium); Vibrio cholerae serotype O1 [Shea 2013]
- D397N (site-directed mutagenesis of subunit NqrB residue, part of the sodium binding site, the mutation that eliminates the negative charge, but that introduces a polar residue with a partial negative charge, is stimulated only 2fold by sodium); Vibrio cholerae serotype O1 [Shea 2013]
- D397N (subunit NqrB, mutant is stimulated by Li+. Km value is not affected. Sodium-binding site II is inactive); Vibrio cholerae serotype O1 [Shea 2013]
- D397S (site-directed mutagenesis of subunit NqrB residue, part of the sodium binding site, the mutation that eliminates the negative charge, but that introduces a polar residue with a partial negative charge, is stimulated only 2fold by sodium); Vibrio cholerae serotype O1 [Shea 2013]
- D397S (subunit NqrB, mutant is stimulated by Li+. Km value is not affected); Vibrio cholerae serotype O1 [Shea 2013]
- D88L (mutant enzyme shows little or no change in the KmappNa+ for sodium. The mutant enzyme in which sodium stimulation of sodium-dependent quinone reductase activity activity is lowered significantly but not eliminated, produces diminished levels of sodium pumping activity); Vibrio cholerae serotype O1 [Juarez 2009a]
- E144C (mutation in subunit NrqB, the inhibitory effects of and 3-[(2E,6E)-8-hydroxy-3,7-dimethylocta-2,6-dien-1-yl]-2-methylquinolin-4(1H)-one 2-azido-5-iodobenzoate are almost completely abolished, while their the binding reactivities are unchanged); Vibrio cholerae serotype O1 [Ito 2017]
- E144L (NqrB-E144L. The mutant in which sodium stimulation of sodium-dependent quinone reductase activity is lowered significantly but not eliminated, produces diminished levels of sodium pumping activity); Vibrio cholerae serotype O1 [Juarez 2009a]
- E28A (NqrB-D346A. The mutant in which sodium stimulation of sodium-dependent quinone reductase activity is lowered significantly but not eliminated, produces diminished levels of sodium pumping activity. Little or no change in the KmappNa+ for sodium); Vibrio cholerae serotype O1 [Juarez 2009a]
- E95A (NqrE-E95A. The effect of sodium on sodium-dependent quinone reductase activity is almost eliminated. Sodium-dependent quinone reductase activity of mutant enzyme is very similar to that of wild-type Na+-NQR in the absence of sodium. The mutant enzyme in which the sodium-dependent quinone reductase activity activity is insensitive to sodium is unable to form a sodium gradient); Vibrio cholerae serotype O1 [Juarez 2009a]
- G140A (mutation in subunit NrqB, affects ubiquinone reduction and the proper functioning of the sodium pump. Mutation does not not affect the dissociation constant of ubiquinone or inhibitor 2-n-heptyl-4-hydroxyquinoline N-oxide from Na+-NQR and prevents the conformational change involved in ubiquinone binding); Vibrio cholerae serotype O1 [Strickland 2014]
- G140A (mutation in subunit NrqB, the inhibitory effects of 5-azido-3-[(2E,6E)-8-hydroxy-3,7-dimethylocta-2,6-dien-1-yl]-2-methylquinolin-4(1H)-one 4-iodobenzoate and 3-[(2E,6E)-8-hydroxy-3,7-dimethylocta-2,6-dien-1-yl]-2-methylquinolin-4(1H)-one 2-azido-5-iodobenzoate are almost completely abolished, while their the binding reactivities are unchanged); Vibrio cholerae serotype O1 [Ito 2017]
- G140A (sodium-pumping activity of the mutant is not affected under partial turnover conditions. Mutation affects exclusively the binding of ubiquinone); Vibrio cholerae serotype O1 [Juarez 2012]
- G140A (subunit NqrB. Site-directed mutagenesis, the mutant shows highly reduced activity and reduced inhibition by 2-n-heptyl-4-hydroxyquinoline N-oxide compared to the wild-type enzyme); Vibrio cholerae serotype O1 [Juarez 2012]
- G140L (mutant shows nonsaturating behavior with up to 50 microM ubiquinone); Vibrio cholerae serotype O1 [Juarez 2012]
- G140L (subunit NqrB, site-directed mutagenesis. The mutant shows highly reduced activity compared to the wild-type enzyme and no inhibition by 2-n-heptyl-4-hydroxyquinoline N-oxide in contrast to the wild-type enzyme); Vibrio cholerae serotype O1 [Juarez 2012]
- G141A (mutation in subunit NrqB, decrease in the inhibitory effects of koromicin and 3-[(2E,6E)-8-hydroxy-3,7-dimethylocta-2,6-dien-1-yl]-2-methylquinolin-4(1H)-one 2-azido-5-iodobenzoate); Vibrio cholerae serotype O1 [Ito 2017]
- G141A (overall structure of the enzyme is not disturbed by the mutation. Mutation specifically affects the ubiquinone binding site. 6fold increase in Km value); Vibrio cholerae serotype O1 [Juarez 2012]
- G141A (subunit NqrB, site-directed mutagenesis. The mutant shows reduced activity compared to the wild-type enzyme and no inhibition by 2-n-heptyl-4-hydroxyquinoline N-oxide in contrast to the wild-type enzyme); Vibrio cholerae serotype O1 [Juarez 2012]
- G141L (3fold increase in Km value); Vibrio cholerae serotype O1 [Juarez 2012]
- G141L (subunit NqrB, site-directed mutagenesis. The mutant shows reduced activity compared to the wild-type enzyme and no inhibition by 2-n-heptyl-4-hydroxyquinoline N-oxide in contrast to the wild-type enzyme); Vibrio cholerae serotype O1 [Juarez 2012]
- G141V (9fold increase in Km value); Vibrio cholerae serotype O1 [Juarez 2012]
- G141V (mutation in subunit NrqB, affects ubiquinone reduction and the proper functioning of the sodium pump. Mutation does not not affect the dissociation constant of ubiquinone or inhibitor 2-n-heptyl-4-hydroxyquinoline N-oxide from Na+-NQR and prevents the conformational change involved in ubiquinone binding); Vibrio cholerae serotype O1 [Strickland 2014]
- G141V (site-directed mutagenesis, the mutant shows reduced activity and reduced inhibition by 2-n-heptyl-4-hydroxyquinoline N-oxide compared to the wild-type enzyme); Vibrio cholerae serotype O1 [Juarez 2012]
- G38V (mutation in subunit NrqA, no significant changes in the effects of inhibitors tested); Vibrio cholerae serotype O1 [Ito 2017]
- H216L (the subunit NqrC mutant contains 0.2-0.3 mol of FMN per mol of protein, the mutation reduces the FMN content (30%) of the isolated subunit NqrC); Vibrio cholerae serotype O1 [Barquera 2001]
- R210L (FAD mutant of subunit NqrF with severely reduced activity using ubiquinone-1or ferricyanide and NADH as substrates); Vibrio cholerae serotype O1 [Barquera 2004]
- S246A (FAD mutant of subunit NqrF with severely reduced activity possessing only a small residual amount of FAD using ubiquinone-1 or ferricyanide and NADH as substrates); Vibrio cholerae serotype O1 [Barquera 2004]
- S246A (mutant that lacks the noncovalently bound FAD in NqrF); Vibrio cholerae serotype O1 [Juarez 2008]
- S246A (subunit NqrF, extremely low NADH:ubiquinone-1 oxidoreductase activity compared to wild-type enzyme); Vibrio cholerae serotype O1 [Barquera 2004]
- S246A (the wild type enzyme is capable of transferring electrons from NADH to ferricyanide. This reaction is almost completely abolished in the NqrFS246A mutant, which lacks the FAD); Vibrio cholerae serotype O1 [Juarez 2009b]
- S246A (this reaction is almost completely abolished in the NqrFS246A mutant, which lacks the FAD); Vibrio cholerae serotype O1 [Juarez 2009b]
- T225L (no covalent flavin is detected when threonine-225 is replaced by leucine, the mutation eliminates flavin binding by subunit NqrC); Vibrio cholerae serotype O1 [Barquera 2001]
- T225Y (in all three flavin mutants (NqrB-T236Y, NqrCT225Y, and the double mutant) as well as the 2Fe-2S center mutant (NqrF-C76A), the reduction by NADH of the neutral flavosemiquinone is dramatically slowed, or abolished, compared with the wild type enzyme); Vibrio cholerae serotype O1 [Juarez 2009b]
- T225Y (lacks FMN in subunit NqrC, is not able to carry out electron transfer from NADH to ubiquinone, but instead from NADH to ferricyanide); Vibrio cholerae serotype O1 [Barquera 2006]
- T225Y (mutant lacks FMN in subunit C (NqrC-T225Y). Reduction by NADH of the neutral flavosemiquinone is strongly slowed or abolished, compared with the wild type enzyme); Vibrio cholerae serotype O1 [Juarez 2009b]
- T225Y (the mutant lacks FMN from subunit NqrC and is unable to produce an electrochemical potential under either partial or multiple turnover conditions); Vibrio cholerae serotype O1 [Juarez 2010]
- T236Y (in all three flavin mutants (NqrB-T236Y, NqrCT225Y, and the double mutant) as well as the 2Fe-2S center mutant (NqrF-C76A), the reduction by NADH of the neutral flavosemiquinone is dramatically slowed, or abolished, compared with the wild type enzyme); Vibrio cholerae serotype O1 [Juarez 2009b]
- T236Y (lacks FMN in subunit NqrB, is not able to carry out electron transfer from NADH to ubiquinone, but instead from NADH to ferricyanide); Vibrio cholerae serotype O1 [Barquera 2006]
- T236Y (mutant lacks FMN in subunit B (NqrB-T236Y). Reduction by NADH of the neutral flavosemiquinone is strongly slowed or abolished, compared with the wild type enzyme); Vibrio cholerae serotype O1 [Juarez 2009b]
- T236Y (the mutant lacks FMN from subunit NqrB and is unable to produce an electrochemical potential under either partial or multiple turnover conditions); Vibrio cholerae serotype O1 [Juarez 2010]
- T236Y/T225Y (NqrB-T236Y/NqrC-T225Y, double mutant that lacks both covalently bound FMN cofactors. The double mutant contains riboflavin and FAD in a 0.6:1 ratio, as the only flavins in the enzyme, noncovalently bound flavins are detected. In the oxidized form, the double mutant exhibits an EPR signal consistent with a neutral flavosemiquinone radical, which is abolished on reduction of the enzyme); Vibrio cholerae serotype O1 [Juarez 2008]
- T236Y/T225Y (in all three flavin mutants (NqrB-T236Y, NqrCT225Y, and the double mutant) as well as the 2Fe-2S center mutant (NqrF-C76A), the reduction by NADH of the neutral flavosemiquinone is dramatically slowed, or abolished, compared with the wild type enzyme); Vibrio cholerae serotype O1 [Juarez 2009b]
- T236Y/T225Y (mutant lacks FMN in subunit B and FMN in subunit C (NqrB-T236Y/NqrC-T225Y). This mutant contains only the noncovalently bound FAD in NqrF and the noncovalently bound riboflavin. The reaction of the mutant enzyme with NADH consists of a single phase, whether or not Na+ is present. The rate constants are almost identical, are as the spectra. The spectra appear to show two-electron reduction of a flavin. The spectra and rates are consistent with those of the first phase of the reaction of the wild type enzyme in the absence of Na+. Reduction by NADH of the neutral flavosemiquinone is strongly slowed or abolished, compared with the wild type enzyme); Vibrio cholerae serotype O1 [Juarez 2009b]
- Y212L (FAD mutant of subunit NqrF with severely reduced activity using ubiquinone-1 or ferricyanide and NADH as substrates); Vibrio cholerae serotype O1 [Barquera 2004]
- Y212L (subunit NqrF, extremely low NADH:ubiquinone-1 oxidoreductase activity compared to wild-type enzyme); Vibrio cholerae serotype O1 [Barquera 2004]
- Y36A (mutation in subunit NrqA, no significant changes in the effects of inhibitors tested); Vibrio cholerae serotype O1 [Ito 2017]

References:
[Pfenninger-Li 1996] Pfenninger-Li, X.D.; Albracht, S.P.J.; van Belzen, R.; Dimroth, P. NADH:ubiquinone oxidoreductase of Vibrio alginolyticus: Purification, properties, and reconstitution of the Na+ pump (1996), Biochemistry, 35, 6233-6242.
[Barquera 2002] Barquera, B.; Hellwig, P.; Zhou, W.; Morgan, J.E.; Häse, C.C.; Gosink, K.K.; Nilges, M.; Bruesehoff, P.J.; Roth, A.; Lancaster, C.R.D.; Gennis, R.B. Purification and characterization of the recombinant Na+-translocating NADH:quinone oxidoreductase from Vibrio cholera (2002), Biochemistry, 41, 3781-3789.
[Tokuda 1984] Tokuda, H.; Unemoto, T. Na+ is translocated at NADH:quinone oxidoreductase segment in the respiratory chain of Vibrio alginolyticus (1984), J. Biol. Chem., 259, 7785-7790.
[Barquera 2004] Barquera, B.; Nilges, M.J.; Morgan, J.E.; Ramirez-Silva, L.; Zhou, W.; Gennis, R.B. Mutagenesis study of the 2Fe-2S center and the FAD binding site of the Na(+)-translocating NADH:ubiquinone oxidoreductase from Vibrio cholerae (2004), Biochemistry, 43, 12322-12330.
[Brandt 2006] Brandt, U. Energy converting NADH:quinone oxidoreductase (complex I) (2006), Annu. Rev. Biochem., 75, 69-92.
[Bogachev 2006] Bogachev, A.V.; Bertsova, Y.V.; Bloch, D.A.; Verkhovsky, M.I. Thermodynamic properties of the redox centers of Na(+)-translocating NADH:quinone oxidoreductase (2006), Biochemistry, 45, 3421-3428.
[Vgenopoulou 2006] Vgenopoulou, I.; Gemperli, A.C.; Steuber, J. Specific modification of a Na+ binding site in NADH:quinone oxidoreductase from Klebsiella pneumoniae with dicyclohexylcarbodiimide (2006), J. Bacteriol., 188, 3264-3272.
[Barquera 2006] Barquera, B.; Ramirez-Silva, L.; Morgan, J.E.; Nilges, M.J. A new flavin radical signal in the Na(+)-pumping NADH:quinone oxidoreductase from Vibrio cholerae. An EPR/electron nuclear double resonance investigation of the role of the covalently bound flavins in subunits B and C (2006), J. Biol. Chem., 281, 36482-36491.
[Fadeeva 2008a] Fadeeva, M.S.; Bertsova, Y.V.; Verkhovsky, M.I.; Bogachev, A.V. Site-directed mutagenesis of conserved cysteine residues in NqrD and NqrE subunits of Na+-translocating NADH:quinone oxidoreductase (2008), Biochemistry (Moscow), 73, 123-129.
[Juarez 2009a] Juarez, O.; Athearn, K.; Gillespie, P.; Barquera, B. Acid residues in the transmembrane helices of the Na+-pumping NADH:quinone oxidoreductase from vibrio cholerae involved in sodium translocation (2009), Biochemistry, 48, 9516-9524.
[Juarez 2008] Juarez, O.; Nilges, M.J.; Gillespie, P.; Cotton, J.; Barquera, B. Riboflavin is an active redox cofactor in the Na+-pumping NADH:quinone oxidoreductase (Na+-NQR) from Vibrio cholerae (2008), J. Biol. Chem., 283, 33162-33167.
[Juarez 2009b] Juarez, O.; Morgan, J.E.; Barquera, B. The electron transfer pathway of the Na+-pumping NADH:Quinone Oxidoreductase from Vibrio cholerae (2009), J. Biol. Chem., 284, 8963-8972.
[Tao 2008b] Tao, M.; Fritz, G.; Steuber, J. The Na+-translocating NADH:quinone oxidoreductase (Na+-NQR) from Vibrio cholerae enhances insertion of FeS in overproduced NqrF subunit (2008), J. Inorg. Biochem., 102, 1366-1372.
[Casutt 2010a] Casutt, M.S.; Wendelspiess, S.; Steuber, J.; Fritz, G. Crystallization of the Na+-translocating NADH:quinone oxidoreductase from Vibrio cholerae (2010), Acta Crystallogr. Sect. F, 66, 1677-1679.
[Beattie 1994] Beattie, P.; Tan, K.; Bourne, R.M.; Leach, D.; Rich, P.R.; Ward, F.B. Cloning and sequencing of four structural genes for the Na+-translocating NADH-ubiquinone oxidoreductase of Vibrio alginolyticus (1994), FEBS Lett., 356, 333-338.
[Hayashi 1996] Hayashi, M.; Nakayama, Y.; Unemoto, T. Existence of Na+-translocating NADH-quinone reductase in Haemophilus influenzae (1996), FEBS Lett., 381, 174-176.
[Nakayama 1998] Nakayama, Y.; Hayashi, M.; Unemoto, T. Identification of six subunits constituting Na+-translocating NADH-quinone reductase from the marine Vibrio alginolyticus (1998), FEBS Lett., 422, 240-242.
[Hayashi 2001] Hayashi, M.; Nakayama, Y.; Yasui, M.; Maeda, M.; Furuishi, K.; Unemoto, T. FMN is covalently attached to a threonine residue in the NqrB and NqrC subunits of Na+-translocating NADH-quinone reductase from Vibrio alginolyticus (2001), FEBS Lett., 488, 5-8.
[Barquera 2001] Barquera, B.; Hase, C.C.; Gennis, R.B. Expression and mutagenesis of the NqrC subunit of the NQR respiratory Na+ pump from Vibrio cholerae with covalently attached FMN (2001), FEBS Lett., 492, 45-49.
[Lin 2007] Lin, P.C.; Turk, K.; Hase, C.C.; Fritz, G.; Steuber, J. Quinone reduction by the Na+-translocating NADH dehydrogenase promotes extracellular superoxide production in Vibrio cholerae (2007), J. Bacteriol., 189, 3902-3908.
[Bogachev 2009c] Bogachev, A.V.; Belevich, N.P.; Bertsova, Y.V.; Verkhovsky, M.I. Primary steps of the Na+-translocating NADH:ubiquinone oxidoreductase catalytic cycle resolved by the ultrafast freeze-quench approach (2009), J. Biol. Chem., 284, 5533-5538.
[Juarez 2010] Juarez, O.; Morgan, J.E.; Nilges, M.J.; Barquera, B. Energy transducing redox steps of the Na+-pumping NADH:quinone oxidoreductase from Vibrio cholerae (2010), Proc. Natl. Acad. Sci. USA, 107, 12505-12510.
[Fadeeva 2011] Fadeeva, M.S.; Bertsova, Y.V.; Euro, L.; Bogachev, A.V. Cys377 residue in NqrF subunit confers Ag+ sensitivity of Na+-translocating NADH:quinone oxidoreductase from Vibrio harveyi (2011), Biochemistry (Moscow), 76, 186-195.
[Casutt 2010b] Casutt, M.S.; Huber, T.; Brunisholz, R.; Tao, M.; Fritz, G.; Steuber, J. Localization and function of the membrane-bound riboflavin in the Na+-translocating NADH:quinone oxidoreductase (Na+-NQR) from Vibrio cholerae (2010), J. Biol. Chem., 285, 27088-27099.
[Juarez 2011] Juarez, O.; Shea, M.E.; Makhatadze, G.I.; Barquera, B. The role and specificity of the catalytic and regulatory cation-binding sites of the Na+-pumping NADH:quinone oxidoreductase from Vibrio cholerae (2011), J. Biol. Chem., 286, 26383-26390.
[Casutt 2011] Casutt, M.S.; Nedielkov, R.; Wendelspiess, S.; Vossler, S.; Gerken, U.; Murai, M.; Miyoshi, H.; Moeller, H.M.; Steuber, J. Localization of ubiquinone-8 in the Na+-pumping NADH:quinone oxidoreductase from Vibrio cholerae (2011), J. Biol. Chem., 286, 40075-40082.
[Juarez 2012] Juarez, O.; Neehaul, Y.; Turk, E.; Chahboun, N.; DeMicco, J.M.; Hellwig, P.; Barquera, B. The role of glycine residues 140 and 141 of subunit B in the functional ubiquinone binding site of the Na+-pumping NADH:quinone oxidoreductase from Vibrio cholerae (2012), J. Biol. Chem., 287, 25678-25685.
[Nedielkov 2013] Nedielkov, R.; Steffen, W.; Steuber, J.; Moller, H.M. NMR reveals double occupancy of quinone-type ligands in the catalytic quinone binding site of the Na+-translocating NADH:quinone oxidoreductase from Vibrio cholerae (2013), J. Biol. Chem., 288, 30597-30606.
[Shea 2013] Shea, M.E.; Juarez, O.; Cho, J.; Barquera, B. Aspartic acid 397 in subunit B of the Na+-pumping NADH: quinone oxidoreductase from Vibrio cholerae forms part of a sodium binding site, is involved in cation selectivity and affects cation binding site cooperativity (2013), J. Biol. Chem., 288, 31241-31249.
[Neehaul 2013] Neehaul, Y.; Juarez, O.; Barquera, B.; Hellwig, P. Infrared spectroscopic evidence of a redox-dependent conformational change involving ion binding residue NqrB-D397 in the Na+-pumping NADH quinone oxidoreductase from Vibrio cholerae (2013), Biochemistry, 52, 3085-3093 .
[Bertsova 2013] Bertsova, Y.V.; Fadeeva, M.S.; Kostyrko, V.A.; Serebryakova, M.V.; Baykov, A.A.; Bogachev, A.V. Alternative pyrimidine biosynthesis protein ApbE is a flavin transferase catalyzing covalent attachment of FMN to a threonine residue in bacterial flavoproteins (2013), J. Biol. Chem., 288, 14276-14286 .
[Strickland 2014] Strickland, M.; Juarez, O.; Neehaul, Y.; Cook, D.A.; Barquera, B.; Hellwig, P. The conformational changes induced by ubiquinone binding in the Na+-pumping NADH ubiquinone oxidoreductase (Na+-NQR) are kinetically controlled by conserved glycines 140 and 141 of the NqrB subunit (2014), J. Biol. Chem., 289, 23723-23733 .
[Ito 2017] Ito, T.; Murai, M.; Ninokura, S.; Kitazumi, Y.; Mezic, K.; Cress, B.; Koffas, M.; Morgan, J.; Barquera, B.; Miyoshi, H. Identification of the binding sites for ubiquinone and inhibitors in the Na+-pumping NADH-ubiquinone oxidoreductase from Vibrio cholerae by photoaffinity labeling (2017), J. Biol. Chem., 292, 7727-7742 .